MNXR117056: RXN-11629.c

Reaction: (2E,6E,10E)-geranylgeraniol + CTP = CDP + H(+) + (2E,6E,10E)-geranylgeranyl phosphate
Mass and charge balanced.
Compounds:
- (2E,6E,10E)-geranylgeraniol (MNXM1101171; chebi:46762), C20H34O, charge 0, SMILES CC(C)=CCC/C(C)=C/CC/C(C)=C/CC/C(C)=C/CO
- CTP (MNXM1103718; chebi:37563), C9H12N3O14P3, charge -4, SMILES NC1=NC(=O)N([C@@H]2O[C@H](COP(=O)([O-])OP(=O)([O-])OP(=O)([O-])[O-])[C@@H](O)[C@H]2O)C=C1
- CDP (MNXM1102191; chebi:58069), C9H12N3O11P2, charge -3, SMILES NC1=NC(=O)N([C@@H]2O[C@H](COP(=O)([O-])OP(=O)([O-])[O-])[C@@H](O)[C@H]2O)C=C1
- H(+) (MNXM1; mnx:PROTON), H, charge 1, SMILES [H+]
- (2E,6E,10E)-geranylgeranyl phosphate (MNXM8272; chebi:144936), C20H33O4P, charge -2, SMILES CC(C)=CCC/C(C)=C/CC/C(C)=C/CC/C(C)=C/COP(=O)([O-])[O-]
EC numbers: 2.7.1; 2.7.1.-

The same reaction in each source database:
- MetaCyc RXN-11629: geranylgeraniol + CTP = H+ + all-trans-geranyl-geranyl monophosphate + CDP
- Rhea 63456: (2E,6E,10E)-geranylgeraniol + CTP = (2E,6E,10E)-geranylgeranyl phosphate + CDP + H(+)
- ModelSEED rxn22004 (RXN-11629.c): CTP + Geranylgeraniol = H+ + CDP + (2E,6E,10E)-geranylgeranyl monophosphate
